Monothiol glutaredoxin-3 (GRX3, YDR098C, UniProt Q03835)

Organism: Saccharomyces cerevisiae S288C
General function: Posttranslational modification, protein turnover, chaperones
Specific function: Monothiol glutaredoxin involved in the biogenesis of iron-sulfur clusters. Binds one iron-sulfur cluster per dimer. The iron-sulfur cluster is bound between subunits, and is complexed by a bound glutathione and a cysteine residue from each subunit (Probable)

Gene Ontology:
Function: oxidoreductase activity, acting on a sulfur group of donors; disulfide oxidoreductase activity; protein disulfide oxidoreductase activity; catalytic activity; oxidoreductase activity; electron carrier activity
Process: cellular process; cellular homeostasis; cell redox homeostasis

References:
PMID 9169867, PMID 14562106, PMID 19715344, PMID 18703840